1,4-Dichlorobenzene: biotransformation pathway (enviPath, EAWAG-BBD)

Over the past few decades, the extensive use of chlorinated benzenes has led to considerable release of these compounds into the environment. Since chlorinated benzenes are chemically stable in nature, biological degradation is the only process by which these compounds are eliminated. 1,4-Dichlorobenzene is a colorless solid with a mothball-like odor. It is used as moth repellent, general insecticide, pesticide, air deodorant and chemical intermediate for dyes. It is moderately toxic to humans. It is a priority environmental pollutant listed by the Environmental Protection Agency. 1,4-Dichlorobenzene can be degraded under aerobic conditions. Xanthobacter flavus 14pl uses 1,4-dichlorobenzene as the sole source of carbon and energy but does not grow on other (chloro)aromatic compounds. 1,4-Dichlorobenzene is attacked by chlorobenzene dioxygenase, and after rearomatization, the resulting dichlorocatechol is degraded via a modified ortho pathway, as described by [http://www.ncbi.nlm.nih.gov/pubmed/9148781| Sommer & Gorisch (1997)]. Pure cultures of Sphingomonas haloaromaticamans and some Pseudomonas species can degrade 1,4-dichlorobenzene through similar pathways. Under anaerobic conditions, some methanogenic microbial consortia are able to transform 1,4-dichlorobenzene by reductive dechlorination via monochlorobenzene to unsubstituted benzene, as shown in the 1,2,4-Trichlorobenzene Pathway.